Organism: Streptomyces peucetius

Member: Aklanonic acid methyltransferase DnrC, gene dnrC, UniProt Q54818, EC 2.1.1.288
  aklanonate + S-adenosyl-L-methionine = methyl aklanonate + S-adenosyl-L-homocysteine [RHEA:37875] PMID:7601857
  Function: Involved in the biosynthesis of aklavinone which is an important precursor common to the formation of the clinically significant anthracyclines such as carminomycin, daunorubicin (daunomycin), rhodomycin, aclacinomycin T (aklavin) and aclacinomycin A (aclarubicin). These compounds are aromatic polyketide antibiotics that exhibit high cytotoxicity and are widely applied in the chemotherapy of a variety of cancers. Catalyzes the methyl esterification of aklanonic acid to yield aklanonic acid methyl ester.
Member: Aklanonic acid methyl ester cyclase DnrD, gene dnrD, UniProt Q54808, EC 5.5.1.23
  methyl aklanonate = aklaviketone [RHEA:37879] PMID:10200167, PMID:7601857
  Function: Involved in the biosynthesis of aklavinone which is an important precursor common to the formation of the clinically significant anthracyclines such as carminomycin, daunorubicin (daunomycin), rhodomycin, aclacinomycin T (aklavin) and aclacinomycin A (aclarubicin). These compounds are aromatic polyketide antibiotics that exhibit high cytotoxicity and are widely applied in the chemotherapy of a variety of cancers. Catalyzes the cyclization of aklanonic acid methyl ester to yield aklaviketone presumably via an intramolecular aldol condensation mechanism, although water is not eliminated.
Member: Anthracycline acyl carrier protein DpsG, gene dpsG, UniProt Q9ZAU0
  Function: Involved in the biosynthesis of aklanonate which is an important precursor common to the formation of the clinically significant anthracyclines such as carminomycin, daunorubicin (daunomycin), rhodomycin, aclacinomycin T (aklavin) and aclacinomycin A (aclarubicin). These compounds are aromatic polyketide antibiotics that exhibit high cytotoxicity and are widely applied in the chemotherapy of a variety of cancers.

Pathway: aclacinomycin biosynthesis (antibiotic biosynthesis) in Streptomyces peucetius.
